Pyrroloquinoline quinone biosynthesis in Gluconacetobacter diazotrophicus (strain ATCC 49037 / DSM 5601 / CCUG 37298 / CIP 103539 / LMG 7603 / PAl5)

Class: Cofactor biosynthesis

Member: Coenzyme PQQ synthesis protein A, gene pqqA (GDI1271), UniProt A9HEC6
  Function: Required for coenzyme pyrroloquinoline quinone (PQQ) biosynthesis. PQQ is probably formed by cross-linking a specific glutamate to a specific tyrosine residue and excising these residues from the peptide.
  Evidence for the pathway: by sequence model
Member: Coenzyme PQQ synthesis protein B, gene pqqB (GDI1270), UniProt A9HEC4
  Function: May be involved in the transport of PQQ or its precursor to the periplasm.
  Evidence for the pathway: by sequence model
